Curated chemical-gene interactions, Comparative Toxicogenomics Database
Organism: Lepomis macrochirus

The compound results in increased activity of protein:
- ESR1 (PMID 24689804)

Compound: bisphenol A (MeSH C006780)
